Organism: Homo sapiens
Source: PhosphoSitePlus regulatory sites

Modified sites with a known effect (2):
- S252 phosphorylation: GDAVVGAsLRDQNHK | domain 7tm_1 | function: molecular association, regulation | protein binding: ARRB2 (induced) | PMID 35605660
- T261 phosphorylation: RDQNHKQtVKMLAVV | domain 7tm_1 | function: molecular association, regulation | protein binding: ARRB1 (induced); ARRB2 (induced) | PMID 35605660

Protein: GHSR (growth hormone secretagogue receptor)
Protein type: GPCR, family 1; Membrane protein, integral; Membrane protein, multi-pass; Receptor, GPCR
UniProt: Q92847
